Schematic of mutation pathways for pso-TFO crosslinks
Triplex targeted genomic crosslinks enter separable deletion and base substitution pathways. Sally Richards, et al. Nucleic Acids Res. 2005;33(17):5382-5393. PMC1236719, F7

Schematic of mutation pathways for pso-TFO crosslinks. The pso-TFO crosslinks enter an ERCC1/XPF dependent base substitution pathway as a result of a block to duplex unwinding incurred during transcription, replication, etc. An intermediate may also be formed in the absence of replication through the action of NER/CSB, although this is speculative. Base substitutions are introduced during translesion synthesis by pol ζ. Translesion synthesis could be by error free polymerase(s) without mutation. Error free recombination pathways may also resolve the intermediates generated by ERCC1/XPF. Deletion formation is not dependent on NER/TCR/or ERCC1/XPF and but does require cleavage of strands on either side of the crosslink (heavy arrows). These may arise in duplex DNA (A) or at a blocked replication fork through a series of breakage and cleavage reactions (B) or as a result of the collision of two replication forks on either side of the crosslink, followed by breakage of one arm of each fork (C). Unresolved crosslinks, or unrepaired ends may be the precursors for large rearrangements.

Text mining of the figure suggests these Homo sapiens genes: ERCC4, NR1H2, ERCC1
